Type: peptide

Targets:
- SST2 receptor [SSTR2] (agonist, full agonist; pIC50 8.8; human; PMID 15709181)
- SST3 receptor [SSTR3] (agonist, full agonist; pIC50 8.3; human; PMID 15709181)
- SST5 receptor [SSTR5] (agonist, full agonist; pIC50 8.4; human; PMID 15709181)

Ligand: [111In]DOTA-BOC-ATE